Curated chemical-gene interactions, Comparative Toxicogenomics Database (part 1 of 4)
Organism: Homo sapiens

The compound results in decreased expression of mRNA:
- ABHD2, ANO6, ATRX, CD55, CDKN1A, CLDN1, COL5A1, EGR1, ERRFI1, EXT1, FAM43A, GADD45A, GNAS, H3-3B, KDM4B, KDM5A, MTUS1, NANOS1, PRSS23, SH3BGRL, SLC7A11, SMAD3, SYDE2, TBL1X, TRIB1, ZNF160 (PMID 19167446)

The compound results in increased expression of mRNA:
- ANLN, ATAD2, CDK1, CEP55, CEP57, CHEK1, DHFR, DNASE2, GINS2, MCM10, PCLAF, PDCD4, RACGAP1, RMI2, TCF19, TTK, TYMS (PMID 19167446)

The compound results in decreased secretion of protein:
- ICAM1, IL1B, ITGAL, ITGB2, SELE, TNF (PMID 29740324)

The compound results in decreased activity of protein:
- CYP19A1, HSD17B1 (PMID 15876411)

The compound results in increased activity of protein:
- NR1I2 (PMID 15885729)

Interactions in context:
- [Coumestrol co-treated with the compound] results in increased expression of AAAS mRNA (PMID 19167446)
- [Coumestrol co-treated with the compound] results in decreased expression of ABCC5 mRNA (PMID 19167446)
- [Coumestrol co-treated with the compound] results in increased expression of ABCF1 mRNA (PMID 19167446)
- [Coumestrol co-treated with the compound] results in decreased expression of ABCG1 mRNA (PMID 19167446)
- [Coumestrol co-treated with the compound] results in decreased expression of ABHD11 mRNA (PMID 19167446)
- [Coumestrol co-treated with the compound] results in increased expression of ABHD12 mRNA (PMID 19167446)
- [Coumestrol co-treated with the compound] results in decreased expression of ACAA2 mRNA (PMID 19167446)
- [Coumestrol co-treated with the compound] results in increased expression of ACAT2 mRNA (PMID 19167446)
- [Coumestrol co-treated with the compound] results in decreased expression of ACBD3 mRNA (PMID 19167446)
- [Coumestrol co-treated with the compound] results in decreased expression of ACKR3 mRNA (PMID 19167446)
- [Coumestrol co-treated with the compound] results in increased expression of ACLY mRNA (PMID 19167446)
- [Coumestrol co-treated with the compound] results in increased expression of ACOT4 mRNA (PMID 19167446)
- [Coumestrol co-treated with the compound] results in increased expression of ACOT7 mRNA (PMID 19167446)
- [Coumestrol co-treated with the compound] results in increased expression of ACYP1 mRNA (PMID 19167446)
- [Coumestrol co-treated with the compound] results in increased expression of ADAT1 mRNA (PMID 19167446)
- [Coumestrol co-treated with the compound] results in increased expression of ADD3 mRNA (PMID 19167446)
- [Coumestrol co-treated with the compound] results in decreased expression of AFAP1 mRNA (PMID 19167446)
- [Coumestrol co-treated with the compound] results in decreased expression of AFF4 mRNA (PMID 19167446)
- [Coumestrol co-treated with the compound] results in increased expression of AGR2 mRNA (PMID 19167446)
- [Coumestrol co-treated with the compound] results in increased expression of AGR3 mRNA (PMID 19167446)
- [Coumestrol co-treated with the compound] results in decreased expression of AJUBA mRNA (PMID 19167446)
- [Coumestrol co-treated with the compound] results in decreased expression of AKAP13 mRNA (PMID 19167446)
- [Coumestrol co-treated with the compound] results in increased expression of ALG6 mRNA (PMID 19167446)
- [Coumestrol co-treated with the compound] results in increased expression of ALG8 mRNA (PMID 19167446)
- [Coumestrol co-treated with the compound] results in increased expression of AMD1 mRNA (PMID 19167446)
- [Coumestrol co-treated with the compound] results in increased expression of AMMECR1 mRNA (PMID 19167446)
- [Coumestrol co-treated with the compound] results in decreased expression of AMOTL2 mRNA (PMID 19167446)
- [Coumestrol co-treated with the compound] results in increased expression of ANLN mRNA (PMID 19167446)
- [Coumestrol co-treated with the compound] results in decreased expression of ANO6 mRNA (PMID 19167446)
- [Coumestrol co-treated with the compound] results in increased expression of ANP32E mRNA (PMID 19167446)
- [Coumestrol co-treated with the compound] results in decreased expression of ANXA2 mRNA (PMID 19167446)
- [Coumestrol co-treated with the compound] results in decreased expression of ANXA2P2 mRNA (PMID 19167446)
- [Coumestrol co-treated with the compound] results in decreased expression of ANXA3 mRNA (PMID 19167446)
- [Coumestrol co-treated with the compound] results in increased expression of ANXA9 mRNA (PMID 19167446)
- [Coumestrol co-treated with the compound] results in increased expression of AP1B1 mRNA (PMID 19167446)
- [Coumestrol co-treated with the compound] results in increased expression of AP1M1 mRNA (PMID 19167446)
- [Coumestrol co-treated with the compound] results in decreased expression of APBB2 mRNA (PMID 19167446)
- [Coumestrol co-treated with the compound] results in increased expression of APOBEC3B mRNA (PMID 19167446)
- [Coumestrol co-treated with the compound] results in decreased expression of AQP3 mRNA (PMID 19167446)
- [Coumestrol co-treated with the compound] results in decreased expression of ARFGEF3 mRNA (PMID 19167446)
- [Coumestrol co-treated with the compound] results in increased expression of ARHGDIA mRNA (PMID 19167446)
- [Coumestrol co-treated with the compound] results in increased expression of ARHGEF26 mRNA (PMID 19167446)
- [Coumestrol co-treated with the compound] results in decreased expression of ARHGEF37 mRNA (PMID 19167446)
- [Coumestrol co-treated with the compound] results in increased expression of ARL3 mRNA (PMID 19167446)
- [Coumestrol co-treated with the compound] results in decreased expression of ARX mRNA (PMID 19167446)
- [Coumestrol co-treated with the compound] results in decreased expression of ASAP1 mRNA (PMID 19167446)
- [Coumestrol co-treated with the compound] results in increased expression of ASF1B mRNA (PMID 19167446)
- [Coumestrol co-treated with the compound] results in increased expression of ASPM mRNA (PMID 19167446)
- [Coumestrol co-treated with the compound] results in increased expression of ATAD2 mRNA (PMID 19167446)
- [Coumestrol co-treated with the compound] results in decreased expression of ATF3 mRNA (PMID 19167446)
- [Coumestrol co-treated with the compound] results in increased expression of ATF5 mRNA (PMID 19167446)
- [Coumestrol co-treated with the compound] results in decreased expression of ATOSA mRNA (PMID 19167446)
- [Coumestrol co-treated with the compound] results in decreased expression of ATP1B1 mRNA (PMID 19167446)
- [Coumestrol co-treated with the compound] results in increased expression of ATP23 mRNA (PMID 19167446)
- [Coumestrol co-treated with the compound] results in decreased expression of ATP2B1 mRNA (PMID 19167446)
- [Coumestrol co-treated with the compound] results in decreased expression of ATP2C1 mRNA (PMID 19167446)
- [Coumestrol co-treated with the compound] results in increased expression of ATP5MC1 mRNA (PMID 19167446)
- [Coumestrol co-treated with the compound] results in decreased expression of ATP6V0E1 mRNA (PMID 19167446)
- [Coumestrol co-treated with the compound] results in decreased expression of ATP9A mRNA (PMID 19167446)
- [Coumestrol co-treated with the compound] results in decreased expression of ATXN1 mRNA (PMID 19167446)
- [Coumestrol co-treated with the compound] results in increased expression of AURKA mRNA (PMID 19167446)
- [Coumestrol co-treated with the compound] results in increased expression of AURKB mRNA (PMID 19167446)
- [Coumestrol co-treated with the compound] results in decreased expression of AXUD1 mRNA (PMID 19167446)
- [Coumestrol co-treated with the compound] results in increased expression of B3GALNT1 mRNA (PMID 19167446)
- [Coumestrol co-treated with the compound] results in decreased expression of B3GNT5 mRNA (PMID 19167446)
- [Coumestrol co-treated with the compound] results in decreased expression of BACE1 mRNA (PMID 19167446)
- [Coumestrol co-treated with the compound] results in decreased expression of BACE2 mRNA (PMID 19167446)
- [Coumestrol co-treated with the compound] results in decreased expression of BAG3 mRNA (PMID 19167446)
- [Coumestrol co-treated with the compound] results in increased expression of BARD1 mRNA (PMID 19167446)
- [Coumestrol co-treated with the compound] results in decreased expression of BCAR3 mRNA (PMID 19167446)
- [Coumestrol co-treated with the compound] results in increased expression of BCL2 mRNA (PMID 19167446)
- [Coumestrol co-treated with the compound] results in increased expression of BCL2L12 mRNA (PMID 19167446)
- [Coumestrol co-treated with the compound] results in decreased expression of BCL3 mRNA (PMID 19167446)
- [Coumestrol co-treated with the compound] results in decreased expression of BCL9 mRNA (PMID 19167446)
- [Coumestrol co-treated with the compound] results in decreased expression of BEX2 mRNA (PMID 19167446)
- [Coumestrol co-treated with the compound] results in decreased expression of BHLHE40 mRNA (PMID 19167446)
- [Coumestrol co-treated with the compound] results in increased expression of BIRC5 mRNA (PMID 19167446)
- [Coumestrol co-treated with the compound] results in increased expression of BLM mRNA (PMID 19167446)
- [Coumestrol co-treated with the compound] results in decreased expression of BLNK mRNA (PMID 19167446)
- [Coumestrol co-treated with the compound] results in increased expression of BLTP2 mRNA (PMID 19167446)
- [Coumestrol co-treated with the compound] results in decreased expression of BMERB1 mRNA (PMID 19167446)
- [Coumestrol co-treated with the compound] results in decreased expression of BMF mRNA (PMID 19167446)
- [Coumestrol co-treated with the compound] results in decreased expression of BMP7 mRNA (PMID 19167446)
- [Coumestrol co-treated with the compound] results in decreased expression of BMPR2 mRNA (PMID 19167446)
- [Coumestrol co-treated with the compound] results in increased expression of BRAT1 mRNA (PMID 19167446)
- [Coumestrol co-treated with the compound] results in increased expression of BRCA1 mRNA (PMID 19167446)
- [Coumestrol co-treated with the compound] results in increased expression of BRCA2 mRNA (PMID 19167446)
- [Coumestrol co-treated with the compound] results in increased expression of BRI3BP mRNA (PMID 19167446)
- [Coumestrol co-treated with the compound] results in decreased expression of BRWD1 mRNA (PMID 19167446)
- [Coumestrol co-treated with the compound] results in decreased expression of BSDC1 mRNA (PMID 19167446)
- [Coumestrol co-treated with the compound] results in increased expression of BSG mRNA (PMID 19167446)
- [Coumestrol co-treated with the compound] results in decreased expression of BTG1 mRNA (PMID 19167446)
- [Coumestrol co-treated with the compound] results in increased expression of BUB1B mRNA (PMID 19167446)
- [Coumestrol co-treated with the compound] results in increased expression of C5 mRNA (PMID 19167446)
- [Coumestrol co-treated with the compound] results in increased expression of C5ORF34 mRNA (PMID 19167446)
- [Coumestrol co-treated with the compound] results in decreased expression of C9ORF152 mRNA (PMID 19167446)
- [Coumestrol co-treated with the compound] results in increased expression of C9ORF40 mRNA (PMID 19167446)
- [Coumestrol co-treated with the compound] results in increased expression of CA12 mRNA (PMID 19167446)
- [Coumestrol co-treated with the compound] results in decreased expression of CADM1 mRNA (PMID 19167446)
- [Coumestrol co-treated with the compound] results in increased expression of CALM3 mRNA (PMID 19167446)
- [Coumestrol co-treated with the compound] results in increased expression of CALU mRNA (PMID 19167446)
- [Coumestrol co-treated with the compound] results in decreased expression of CAMK2D mRNA (PMID 19167446)
- [Coumestrol co-treated with the compound] results in decreased expression of CAMK2N1 mRNA (PMID 19167446)
- [Coumestrol co-treated with the compound] results in increased expression of CARHSP1 mRNA (PMID 19167446)
- [Coumestrol co-treated with the compound] results in decreased expression of CAST mRNA (PMID 19167446)
- [Coumestrol co-treated with the compound] results in increased expression of CBFB mRNA (PMID 19167446)
- [Coumestrol co-treated with the compound] results in decreased expression of CBLB mRNA (PMID 19167446)
- [Coumestrol co-treated with the compound] results in increased expression of CCDC14 mRNA (PMID 19167446)
- [Coumestrol co-treated with the compound] results in increased expression of CCDC34 mRNA (PMID 19167446)
- [Coumestrol co-treated with the compound] results in decreased expression of CCN1 mRNA (PMID 19167446)
- [Coumestrol co-treated with the compound] results in increased expression of CCN5 mRNA (PMID 19167446)
- [Coumestrol co-treated with the compound] results in increased expression of CCNB1 mRNA (PMID 19167446)
- [Coumestrol co-treated with the compound] results in increased expression of CCNB2 mRNA (PMID 19167446)
- [Coumestrol co-treated with the compound] results in increased expression of CCNE2 mRNA (PMID 19167446)
- [Coumestrol co-treated with the compound] results in increased expression of CCNF mRNA (PMID 19167446)
- [Coumestrol co-treated with the compound] results in decreased expression of CCPG1 mRNA (PMID 19167446)
- [Coumestrol co-treated with the compound] results in decreased expression of CD55 mRNA (PMID 19167446)
- [Coumestrol co-treated with the compound] results in decreased expression of CD59 mRNA (PMID 19167446)
- [Coumestrol co-treated with the compound] results in increased expression of CDC25A mRNA (PMID 19167446)
- [Coumestrol co-treated with the compound] results in increased expression of CDC25C mRNA (PMID 19167446)
- [Coumestrol co-treated with the compound] results in increased expression of CDC27 mRNA (PMID 19167446)
- [Coumestrol co-treated with the compound] results in increased expression of CDC45 mRNA (PMID 19167446)
- [Coumestrol co-treated with the compound] results in increased expression of CDC6 mRNA (PMID 19167446)
- [Coumestrol co-treated with the compound] results in increased expression of CDC7 mRNA (PMID 19167446)
- [Coumestrol co-treated with the compound] results in increased expression of CDCA2 mRNA (PMID 19167446)
- [Coumestrol co-treated with the compound] results in increased expression of CDCA3 mRNA (PMID 19167446)
- [Coumestrol co-treated with the compound] results in increased expression of CDCA4 mRNA (PMID 19167446)
- [Coumestrol co-treated with the compound] results in increased expression of CDCA5 mRNA (PMID 19167446)
- [Coumestrol co-treated with the compound] results in increased expression of CDCA7L mRNA (PMID 19167446)
- [Coumestrol co-treated with the compound] results in increased expression of CDCA8 mRNA (PMID 19167446)
- [Coumestrol co-treated with the compound] results in increased expression of CDH12 mRNA (PMID 19167446)
- [Coumestrol co-treated with the compound] results in increased expression of CDK1 mRNA (PMID 19167446)
- [Coumestrol co-treated with the compound] results in decreased expression of CDK17 mRNA (PMID 19167446)
- [Coumestrol co-treated with the compound] results in increased expression of CDK2AP2 mRNA (PMID 19167446)
- [Coumestrol co-treated with the compound] results in increased expression of CDK5RAP2 mRNA (PMID 19167446)
- [Coumestrol co-treated with the compound] results in decreased expression of CDKN1A mRNA (PMID 19167446)
- [Coumestrol co-treated with the compound] results in decreased expression of CDKN2B mRNA (PMID 19167446)
- [Coumestrol co-treated with the compound] results in increased expression of CDKN2C mRNA (PMID 19167446)
- [Coumestrol co-treated with the compound] results in increased expression of CDKN3 mRNA (PMID 19167446)
- [Coumestrol co-treated with the compound] results in decreased expression of CDS1 mRNA (PMID 19167446)
- [Coumestrol co-treated with the compound] results in increased expression of CDT1 mRNA (PMID 19167446)
- [Coumestrol co-treated with the compound] results in decreased expression of CEBPD mRNA (PMID 19167446)
- [Coumestrol co-treated with the compound] results in increased expression of CELSR2 mRNA (PMID 19167446)
- [Coumestrol co-treated with the compound] results in increased expression of CENPA mRNA (PMID 19167446)
- [Coumestrol co-treated with the compound] results in increased expression of CENPF mRNA (PMID 19167446)
- [Coumestrol co-treated with the compound] results in increased expression of CENPH mRNA (PMID 19167446)
- [Coumestrol co-treated with the compound] results in increased expression of CENPI mRNA (PMID 19167446)
- [Coumestrol co-treated with the compound] results in increased expression of CENPL mRNA (PMID 19167446)
- [Coumestrol co-treated with the compound] results in increased expression of CENPN mRNA (PMID 19167446)
- [Coumestrol co-treated with the compound] results in increased expression of CENPO mRNA (PMID 19167446)
- [Coumestrol co-treated with the compound] results in increased expression of CENPQ mRNA (PMID 19167446)
- [Coumestrol co-treated with the compound] results in increased expression of CENPS mRNA (PMID 19167446)
- [Coumestrol co-treated with the compound] results in increased expression of CENPU mRNA (PMID 19167446)
- [Coumestrol co-treated with the compound] results in increased expression of CENPW mRNA (PMID 19167446)
- [Coumestrol co-treated with the compound] results in increased expression of CEP55 mRNA (PMID 19167446)
- [Coumestrol co-treated with the compound] results in increased expression of CEP78 mRNA (PMID 19167446)
- [Coumestrol co-treated with the compound] results in increased expression of CEP85 mRNA (PMID 19167446)
- [Coumestrol co-treated with the compound] results in increased expression of CHAC2 mRNA (PMID 19167446)
- [Coumestrol co-treated with the compound] results in increased expression of CHAF1A mRNA (PMID 19167446)
- [Coumestrol co-treated with the compound] results in increased expression of CHAF1B mRNA (PMID 19167446)
- [Coumestrol co-treated with the compound] results in decreased expression of CHD2 mRNA (PMID 19167446)
- [Coumestrol co-treated with the compound] results in increased expression of CHEK1 mRNA (PMID 19167446)
- [Coumestrol co-treated with the compound] results in increased expression of CHEK2 mRNA (PMID 19167446)
- [Coumestrol co-treated with the compound] results in decreased expression of CHES1 mRNA (PMID 19167446)
- [Coumestrol co-treated with the compound] results in increased expression of CHPT1 mRNA (PMID 19167446)
- [Coumestrol co-treated with the compound] results in decreased expression of CITED2 mRNA (PMID 19167446)
- [Coumestrol co-treated with the compound] results in increased expression of CKAP5 mRNA (PMID 19167446)
- [Coumestrol co-treated with the compound] results in increased expression of CKLF mRNA (PMID 19167446)
- [Coumestrol co-treated with the compound] results in increased expression of CKS1B mRNA (PMID 19167446)
- [Coumestrol co-treated with the compound] results in increased expression of CKS2 mRNA (PMID 19167446)
- [Coumestrol co-treated with the compound] results in decreased expression of CLDN1 mRNA (PMID 19167446)
- [Coumestrol co-treated with the compound] results in decreased expression of CLDN4 mRNA (PMID 19167446)
- [Coumestrol co-treated with the compound] results in decreased expression of CLIP1 mRNA (PMID 19167446)
- [Coumestrol co-treated with the compound] results in increased expression of CLN6 mRNA (PMID 19167446)
- [Coumestrol co-treated with the compound] results in decreased expression of CLU mRNA (PMID 19167446)
- [Coumestrol co-treated with the compound] results in increased expression of CMC2 mRNA (PMID 19167446)
- [Coumestrol co-treated with the compound] results in increased expression of COL21A1 mRNA (PMID 19167446)
- [Coumestrol co-treated with the compound] results in decreased expression of CRACD mRNA (PMID 19167446)
- [Coumestrol co-treated with the compound] results in decreased expression of CRY1 mRNA (PMID 19167446)
- [Coumestrol co-treated with the compound] results in increased expression of CSE1L mRNA (PMID 19167446)
- [Coumestrol co-treated with the compound] results in increased expression of CSPG5 mRNA (PMID 19167446)
- [Coumestrol co-treated with the compound] results in decreased expression of CSRNP2 mRNA (PMID 19167446)
- [Coumestrol co-treated with the compound] results in increased expression of CTDSPL2 mRNA (PMID 19167446)
- [Coumestrol co-treated with the compound] results in increased expression of CTNNAL1 mRNA (PMID 19167446)
- [Coumestrol co-treated with the compound] results in increased expression of CTR9 mRNA (PMID 19167446)
- [Coumestrol co-treated with the compound] results in decreased expression of CTTN mRNA (PMID 19167446)
- [Coumestrol co-treated with the compound] results in decreased expression of CTTNBP2NL mRNA (PMID 19167446)
- [Coumestrol co-treated with the compound] results in increased expression of CXXC5 mRNA (PMID 19167446)
- [Coumestrol co-treated with the compound] results in decreased expression of CYB5R1 mRNA (PMID 19167446)
- CYP17A1 gene SNP affects the susceptibility to [Phytoestrogens results in increased abundance of the compound] (PMID 16702327)
- [Coumestrol co-treated with the compound] results in increased expression of CYP2R1 mRNA (PMID 19167446)
- [Coumestrol co-treated with the compound] results in decreased expression of CYRIB mRNA (PMID 19167446)
- [Coumestrol co-treated with the compound] results in decreased expression of DANCR mRNA (PMID 19167446)
- [Coumestrol co-treated with the compound] results in increased expression of DARS2 mRNA (PMID 19167446)
- [Coumestrol co-treated with the compound] results in increased expression of DBF4 mRNA (PMID 19167446)
- [Coumestrol co-treated with the compound] results in decreased expression of DBN1 mRNA (PMID 19167446)
- [Coumestrol co-treated with the compound] results in increased expression of DCAF15 mRNA (PMID 19167446)
- [Coumestrol co-treated with the compound] results in decreased expression of DCAF4 mRNA (PMID 19167446)
- [Coumestrol co-treated with the compound] results in decreased expression of DCAF5 mRNA (PMID 19167446)
- [Coumestrol co-treated with the compound] results in decreased expression of DCLK1 mRNA (PMID 19167446)
- [Coumestrol co-treated with the compound] results in increased expression of DCLRE1A mRNA (PMID 19167446)
- [Coumestrol co-treated with the compound] results in increased expression of DCLRE1B mRNA (PMID 19167446)
- [Coumestrol co-treated with the compound] results in decreased expression of DDAH2 mRNA (PMID 19167446)
- [Coumestrol co-treated with the compound] results in increased expression of DDB2 mRNA (PMID 19167446)
- [Coumestrol co-treated with the compound] results in increased expression of DDIAS mRNA (PMID 19167446)
- [Coumestrol co-treated with the compound] results in increased expression of DDX39B mRNA (PMID 19167446)
- [Coumestrol co-treated with the compound] results in decreased expression of DENND11 mRNA (PMID 19167446)
- [Coumestrol co-treated with the compound] results in increased expression of DEPDC1 mRNA (PMID 19167446)
- [Coumestrol co-treated with the compound] results in increased expression of DEPTOR mRNA (PMID 19167446)
- [Coumestrol co-treated with the compound] results in increased expression of DERA mRNA (PMID 19167446)
- [Coumestrol co-treated with the compound] results in increased expression of DHFR mRNA (PMID 19167446)
- [Coumestrol co-treated with the compound] results in increased expression of DHRS2 mRNA (PMID 19167446)
- [Coumestrol co-treated with the compound] results in increased expression of DHTKD1 mRNA (PMID 19167446)
- [Coumestrol co-treated with the compound] results in increased expression of DIAPH3 mRNA (PMID 19167446)
- [Coumestrol co-treated with the compound] results in decreased expression of DIP2C mRNA (PMID 19167446)
- [Coumestrol co-treated with the compound] results in increased expression of DKC1 mRNA (PMID 19167446)
- [Coumestrol co-treated with the compound] results in increased expression of DLGAP5 mRNA (PMID 19167446)
- [Coumestrol co-treated with the compound] results in decreased expression of DLX2 mRNA (PMID 19167446)
- [Coumestrol co-treated with the compound] results in decreased expression of DMXL1 mRNA (PMID 19167446)
- [Coumestrol co-treated with the compound] results in decreased expression of DNAJA2 mRNA (PMID 19167446)
- [Coumestrol co-treated with the compound] results in decreased expression of DNAJB9 mRNA (PMID 19167446)
- [Coumestrol co-treated with the compound] results in increased expression of DNAJC9 mRNA (PMID 19167446)
- [Coumestrol co-treated with the compound] results in increased expression of DNASE2 mRNA (PMID 19167446)
- [Coumestrol co-treated with the compound] results in decreased expression of DNM1L mRNA (PMID 19167446)
- [Coumestrol co-treated with the compound] results in increased expression of DNMT1 mRNA (PMID 19167446)
- [Coumestrol co-treated with the compound] results in increased expression of DONSON mRNA (PMID 19167446)
- [Coumestrol co-treated with the compound] results in increased expression of DSCC1 mRNA (PMID 19167446)
- [Coumestrol co-treated with the compound] results in increased expression of DSN1 mRNA (PMID 19167446)
- [Coumestrol co-treated with the compound] results in decreased expression of DTNA mRNA (PMID 19167446)
- [Coumestrol co-treated with the compound] results in decreased expression of DUSP1 mRNA (PMID 19167446)
- [Coumestrol co-treated with the compound] results in increased expression of DUT mRNA (PMID 19167446)
- [Coumestrol co-treated with the compound] results in decreased expression of DYNC1LI1 mRNA (PMID 19167446)
- [Coumestrol co-treated with the compound] results in increased expression of DYNC2I2 mRNA (PMID 19167446)
- [Coumestrol co-treated with the compound] results in increased expression of E2F2 mRNA (PMID 19167446)
- [Coumestrol co-treated with the compound] results in decreased expression of E2F5 mRNA (PMID 19167446)
- [Coumestrol co-treated with the compound] results in increased expression of E2F7 mRNA (PMID 19167446)
- [Coumestrol co-treated with the compound] results in increased expression of E2F8 mRNA (PMID 19167446)
- [Coumestrol co-treated with the compound] results in increased expression of EBP mRNA (PMID 19167446)
- [Coumestrol co-treated with the compound] results in increased expression of ECT2 mRNA (PMID 19167446)
- [Coumestrol co-treated with the compound] results in decreased expression of EDIL3 mRNA (PMID 19167446)

Compound: 2,3-bis(3'-hydroxybenzyl)butyrolactone (MeSH C029497)
